# tadalafil
Type: synthetic organic, approved drug

Targets:
phosphodiesterase 11A [PDE11A] (inhibitor, inhibition; pIC50 6.5; human; PMID 21189023)
phosphodiesterase 5A [PDE5A] (inhibitor, inhibition, selective; pIC50 8.5; human; PMID 21189023)